MNXR156495: Short O-antigen group O:30 export

Reaction: Extracellular lipopolysaccharide group O:30 with a short O antigen polysaccharide (MNXM1092109) [side 1] = Extracellular lipopolysaccharide group O:30 with a short O antigen polysaccharide (MNXM1092109) [side 2]
Mass and charge balanced. Transport between compartments.

The same reaction in each source database:
- BiGG EX_LPS30_ST_e (Short O-antigen group O:30 export): Extracellular lipopolysaccharide group O:30 with a short O antigen polysaccharide [model boundary] = Extracellular lipopolysaccharide group O:30 with a short O antigen polysaccharide [extracellular]
- BiGG LPS30TST (Short O-antigen group O:30 periplasmic translocase via ABC transporter): Extracellular lipopolysaccharide group O:30 with a short O antigen polysaccharide [extracellular] = Extracellular lipopolysaccharide group O:30 with a short O antigen polysaccharide [periplasm]
